Pathway: 2-deoxystreptamine biosynthesis
Organism: Streptomyces ribosidificus

Class: Metabolic intermediate biosynthesis

Sub-pathway: 2-deoxystreptamine from D-glucose 6-phosphate
Step 1 of 4: 2-deoxy-scyllo-inosose synthase, gene rbmA, UniProt Q4R0W3, EC 4.2.3.124
  D-glucose 6-phosphate = 2-deoxy-L-scyllo-inosose + phosphate [RHEA:33071]
  Cofactors: NAD(+), Co(2+)
Step 2 of 4: L-glutamine:2-deoxy-scyllo-inosose aminotransferase, gene rbmB, UniProt Q4R0W2, EC 2.6.1.100, 2.6.1.101
  2-deoxy-L-scyllo-inosose + L-glutamine = 2-deoxy-scyllo-inosamine + 2-oxoglutaramate [RHEA:34147]
  3-amino-2,3-dideoxy-scyllo-inosose + L-glutamine = 2-deoxystreptamine + 2-oxoglutaramate [RHEA:34151]
  Cofactors: pyridoxal 5'-phosphate
Step 3 of 4: 2-deoxy-scyllo-inosamine dehydrogenase, gene rbmC, UniProt Q4R0W1, EC 1.1.1.329
  2-deoxy-scyllo-inosamine + NADP(+) = 3-amino-2,3-dideoxy-scyllo-inosose + NADPH + H(+) [RHEA:33879]
  2-deoxy-scyllo-inosamine + NAD(+) = 3-amino-2,3-dideoxy-scyllo-inosose + NADH + H(+) [RHEA:33883]
  Cofactors: Zn(2+)
Step 4 of 4: L-glutamine:2-deoxy-scyllo-inosose aminotransferase, gene rbmB, UniProt Q4R0W2, EC 2.6.1.100, 2.6.1.101
  2-deoxy-L-scyllo-inosose + L-glutamine = 2-deoxy-scyllo-inosamine + 2-oxoglutaramate [RHEA:34147]
  3-amino-2,3-dideoxy-scyllo-inosose + L-glutamine = 2-deoxystreptamine + 2-oxoglutaramate [RHEA:34151]
  Cofactors: pyridoxal 5'-phosphate
  Function: Catalyzes the PLP-dependent transamination of 2-deoxy-scyllo-inosose (2-DOI) to form 2-deoxy-scyllo-inosamine (2-DOIA) using L-glutamine as the amino donor. Also catalyzes the transamination of 3-amino-2,3-dideoxy-scyllo-inosose (keto-2-DOIA) into 2-deoxystreptamine (2-DOS).
